Pathway figure: TRP Channels in Brain Tumors
Paper: TRP Channels in Brain Tumors. Giorgia Chinigò, et al. Front Cell Dev Biol. 2021;9:617801. PMC8076903, F1
Text mining of the figure suggests these Homo sapiens genes: GFAP, TRPV1, ATF3, TRPV4, RAC1, GSC, TRPC1, TRPM8, RHO, EGF, HGF, SF, TRPV2, TRPC6, CERK, CDC25C, FAS, TRPM7, JAK2, STAT3, IGF1, TRPA1, MCU, VDAC1, TRPM3, RAP1B, TRPM2

Caption: TRPs-mediated signaling pathways in gliomas. (A) Anti-tumorigenic TRPs-mediated signaling pathways in gliomas. Cartoon depicting TRP channels signaling pathways suppressing gliomas progression through the inhibition of pro-tumorigenic pathways (in red) and/or the activation of anti-tumorigenic signaling pathways (in green). TRPM2 and TRPML1 upon ROS activation promote cell apoptosis through an increase in oxidative stress and intracellular Ca2+ concentration; due to its localization on the lysosomal membrane TRPML1 may also mediates the autophagic cell death pathway through the interaction with HSP; TRPA1 under hypoxia promotes apoptosis inducing ROS formation and inhibiting antioxidants such as GSH; TRPV1 upon stimulation with CPS triggers the apoptotic pathway through p38 MAPK and reduces glioma expansion via ER pathway in a ATF3-dependent manner; TRPV2 reduces cell proliferation and enhances the Fas-induced apoptosis in an ERK-dependent manner; TRPV2 also acts on cell differentiation since its overexpression is associated with GFAP and βIII-tubulin increased expression and its activation by CBD promotes Aml-1 up-regulation via PI3K/AKT pathway; finally, TRPV2 activation by CBD can improve cell sensitivity to chemotherapeutic agents favoring drug uptake. (B) Pro-tumorigenic TRPs-mediated signaling pathways in gliomas. Cartoon depicting TRP channels signaling pathways promoting gliomas progression through the activation of pro-tumorigenic pathways (in red) and/or the inhibition of anti-tumorigenic signaling pathways (in green). TRPC1 affects cell growth and cell proliferation mainly promoting cytokinesis in response to lipid activation, whereas upon stimulation with growth factors it induces chemotactic migration; TRPC6 affects cell proliferation, tumor growth and angiogenesis likely through the Ca2+-induced activation of the calcineurin-NFAT pathway, whereas TRPC6 effects on cell migration might rather involve Rho activation and subsequent actin cytoskeleton rearrangements; TRPV4 promotes cell migration and tumor invasiveness through the AKT-mediated Rac1 activation; TRPM8 supports glioma progression by inhibiting apoptosis through MAPK pathway and impairing the cell cycle through the activation of BK channels and the subsequent CaMKII-mediated inhibition of phosphatases like Cdc25C and Cdc2; TRPM8 effects on cell migration/invasion are also associated with BK channels activation and the function of TRPM8 in aggressiveness and resistance to treatment may also be potentiated by TKR-mediated HGF/SF stimulation; TRPM7 increases glioma cell proliferation and invasion through the down-regulation of miR-28-5p and the subsequent up-regulation of oncogenic signaling pathways involving AKT, ERK, IGF-1 and Rap1b; TRPM7 effects on glioma proliferation may also be mediated by Notch and/or JAK2/STAT3 signaling pathways and through the activation of STAT3; TRPM7 might also be involved in GSC renewal and differentiation thanks to the up-regulation of the well-known GSC marker ALDH1; the hypermethylation of TRPM3 promoter through the down-regulation of miR-204 enhances cell migration; TRPML2 enhances cell proliferation and slows down apoptosis improving DNA repair and inhibiting Caspase 3 likely through PI3K/AKT and ERK1/2 pathways. Abbreviations: ROS, reactive oxygen species; HSP, heat shock proteins; GSH, glutathione; CPS, capsaicin; ATF3, transcription factor-3; CBD, cannabidiol; GFAP, glial fibrillary acidic protein; Aml-1, acute myeloid leukemia transcription factors; PI3K, phosphoinositide 3-kinases; AKT, protein-kinase B; HGF/SF, hepatocyte growth factor/scatter factor; EGF, epidermal growth factor; PDGF, platelet-derived growth factor; TKR, tyrosine kinase receptor; NFAT, nuclear factor of activated T-cells; MAPK, mitogen-activated protein kinase; BK, big potassium channels; CaMKII, Ca2+/calmodulin-dependent protein kinase II; Cdc25C and Cdc2, cell division cycle proteins; JAK2, janus kinase 2; STAT3, signal transducer and activator of transcription 3; ERK, extracellular signal-regulated kinases; IGF-1, insulin-like growth factor-1; GSC, glioma stem cells; ALDH1, aldehyde dehydrogenase 1.
